MNXR155610: Diacylglycerol kinase(16:1(9Z)/18:0)

Reaction: 1,2-Diacyl-sn-glycerol(16:1(9Z)/18:0) + ATP = 1-9-hexadecenoyl-2-octadecanoyl-sn-glycerol-3-phosphate + ADP
Not balanced or not checked.

The same reaction in each source database:
- BiGG DAGK_HDE_STC_c (Diacylglycerol kinase(16:1(9Z)/18:0)): ADP C10H12N5O10P2 + H+ + 1-9-hexadecenoyl-2-octadecanoyl-sn-glycerol-3-phosphate = ATP C10H12N5O13P3 + 1,2-Diacyl-sn-glycerol(16:1(9Z)/18:0)
